MNXR144537: reaction in the MetaNetX namespace

Reaction: Cyanidin 3-O-(6-O-p-coumaroyl)glucoside = Cyanidin 3-O-glucoside
Not balanced or not checked.
EC numbers: 2.3.1.-

The same reaction in each source database:
- ModelSEED rxn04399: Cyanidin 3-O-glucoside = Cyanidin 3-O-(6-O-p-coumaroyl)glucoside
